Regulon: BmrR regulon
Species: Bacillus subtilis 168
Database: DBTBS 4.1
Description: a similar factor, BltR, regulates another multidrug transporter operon, Blt; the binding activity is enhanced by rhodamine and tetraphenylphosphonium (TPP)
Regulator gene: transcriptional regulator (MerR family)
Positions: relative to the transcription start

Activated targets (2):
Operon bmrU-bmr-bmrR
  - bmr, multidrug-efflux transporter: SigA promoter, site TTGACTCTCCCCTAGGAGGAGGTCTTACAGT at -37:-7, Ahmed M, et al. (1994): DB GS FT
  - bmrR, transcriptional regulator (MerR family)
